A KEGG ortholog group

Functional classification
- KEGG Orthology (KO) > Brite Hierarchies > Protein families: signaling and cellular processes > Transporters
- Transporters > Major facilitator superfamily (MFS) > Organic acid transporters > Metabolite:H+ symporter (MHS) family

Name of this ortholog: MFS transporter, MHS family, shikimate and dehydroshikimate transport protein
KEGG ortholog K08172
Symbol: shiA

Genes in model organisms
- Escherichia coli K-12 MG1655: shiA

Cross-references
- COG: COG0477
- TC: 2.A.1.6.6

References
- Whipp MJ et al. Cloning and analysis of the shiA gene, which encodes the shikimate transport system of escherichia coli K-12. Gene 209:185-92 (1998) PMID:9524262
